Oxidronic acid Drug Metabolism (SMP0130675, PW132343)

Organism: Homo sapiens
Category: Metabolite Pathway / Metabolic

Summary:
Oxidronic acid is a drug that is not metabolized by the human body as determined by current research and biotransformer analysis. Oxidronic acid passes through the liver and is then excreted from the body mainly through the kidney.

Proteins:
Solute carrier organic anion transporter family member 1B1 (SLCO1B1, Q9Y6L6)

Compounds and other labels in the diagram:
Liver

References:
PMID 29126136, PMID 10358072, PMID 10601278, PMID 10644574